Simplified model of signaling pathways regulating protein synthesis and degradation
Respiratory Muscle Plasticity. Heather M. Gransee, et al. Compr Physiol. ;2(2):1441-1462. PMC3962767, F7

Simplified model of signaling pathways regulating protein synthesis and degradation. Arrows denote activating events, whereas perpendicular lines denote inhibitory events. The solid lines indicate direct activation. The dashed lines indicate indirect activation, whereby intermediate steps are involved but are not specified in this schematic. Protein synthesis is regulated by protein kinase B (Akt), p44/42 MAPK (ERK) and AMP-activated protein kinase (AMPK), resulting in activation of the downstream targets mammalian target of rapamycin (mTOR), glycogen synthase kinase-3β (GSK3β), MAPK-interacting kinases 1/2 (MNK1/2), p70S6 kinase (p70S6K), eIF4E-binding protein 1 (4EBP1), and eukaryotic initiation factors 2B and 4E (eIF2B and eIF4E). Conversely, Akt is responsible for the phosphorylation status of forkhead box protein (FoxO). Upon phosphorylation by Akt, FoxO leaves the nucleus and becomes inactive, thus preventing protein degradation. If Akt activity is suppressed, FoxO becomes dephosphorylated, translocates to the nucleus, and exerts its transcriptional effects on atrogenes to induce protein degradation through the ubiquitin-proteasome pathway. Figure from Argadine et al. (), with permission.
